Organism: Homo sapiens
Source: miRTarBase
Content: experimentally tested microRNA to target interactions; genes are those of the organism named

Weak evidence from HITS-CLIP, PMID 19536157 (7):
CAPS2 IFT54 LDLRAD4 MYT1L NLN PSME4 QTMAN

Weak evidence from HITS-CLIP, PMID 21572407 (1):
COL13A1

Weak evidence from HITS-CLIP, PMID 23313552 (2):
ZNF443, ZNF799

Weak evidence from HITS-CLIP, PMID 23824327 (31):
AAGAB ANAPC1 ARID3A B3GNT7 BLOC1S5 BRPF3 C15orf40 CCDC127 CD1D EIF5A2 FSTL4 GORAB IP6K1 LEFTY2 MAP2K2 MYADM MYO10 NADSYN1 NEBL NLRP12 NTMT1 PSPC1 SEC63 SLC25A20 SRGAP1
TAOK1 TIPE1 UNC93A ZBTB10 ZBTB3 ZNF99

Weak evidence from HITS-CLIP, PMID 27418678 (19):
PSPH, ZNF395, ARSD, CLPB, GDE1, NFATC2IP, NFKBIB, PSMB9, LEP, MAP3K2, MCM8, OSBPL6, KPNA4, LCOR, GSKIP, NT5C2, FZD3, SLC38A7, MPHOSPH8

Weak evidence from PAR-CLIP, PMID 20371350 (16):
ANP32E, AUTS8, CALM2, CEP97, EIF2AK4, EIF2S2, GXYLT1, HNRNPF, HS6ST1, HSPA4, NUFIP2, PTBP1, SDE2, SMAD5, TMCC1, TPD52

Weak evidence from PAR-CLIP, PMID 21572407 (10):
ARIH1 E2F8 EFCAB14 HDGFL3 PCMT1 PPIC RAP2C RNF11 RNF138 USP38

Weak evidence from PAR-CLIP, PMID 22012620 (12):
BKGD CLCC1 CLDN12 DCAF16 GOLGA3 LGSN PCNP PPP1CB PRORP PTGDR ZFP14 ZNF626

Weak evidence from PAR-CLIP, PMID 22100165 (6):
- EXD2 (exonuclease 3'-5' domain containing 2)
- PRMT7 (protein arginine methyltransferase 7)
- MLANA (melan-A)
- TMEM167A (transmembrane protein 167A)
- SEPTIN3 (septin 3)
- TSC22D2 (TSC22 domain family member 2)

Weak evidence from PAR-CLIP, PMID 23446348 (7):
- MBTD1 (mbt domain containing 1)
- BTG3 (BTG anti-proliferation factor 3)
- ZNF354B (zinc finger protein 354B)
- UBN2 (ubinuclein 2)
- ZBTB47 (zinc finger and BTB domain containing 47)
- H3C6 (H3 clustered histone 6)
- H3C2 (H3 clustered histone 2)

Weak evidence from PAR-CLIP, PMID 23592263 (17):
TYRP1, CRB1, ZNF460, RPL30, PTEN, PAFAH1B2, CAD, H3C8, RDH10, PAQR5, ARID5B, COMMD5, QRFPR, CAND1, LIN54, TERF2IP, GID4

Weak evidence from PAR-CLIP, PMID 24398324 (1):
RBBP6

Weak evidence from PAR-CLIP, PMID 26701625 (3):
- EIF1AD (eukaryotic translation initiation factor 1A domain containing)
- ITPRID2 (ITPR interacting domain containing 2)
- PIK3R1 (phosphoinositide-3-kinase regulatory subunit 1)

Weak evidence from PAR-CLIP, PMID 27292025 (4):
AIDA, SPRYD4, B3GALNT2, PSENEN

microRNA: hsa-miR-7856-5p
